Tricarboxylic acid cycle in Gracilaria gracilis (Red alga)

Class: Carbohydrate metabolism

Sub-pathway: isocitrate from oxaloacetate
Step 2 of 2: Aconitate hydratase, mitochondrial, UniProt P49609, EC 4.2.1.3
  citrate = D-threo-isocitrate [RHEA:10336]
  Cofactors: [4Fe-4S] cluster
  Location: Mitochondrion
